HDG10, homeodomain GLABROUS 10 (Arabidopsis thaliana)

Lipid-related gene in the LIPID MAPS Proteome Database (LMP010474). Gene ID 840369. UniProt Q9S9Z0.

Synonyms: F21H2.11; F21H2_11; HDG10; homeodomain GLABROUS 10
Alternate names: homeodomain GLABROUS 10
Summary: Encodes a homeobox-leucine zipper family protein belonging to the HD-ZIP IV family.
Function: Probable transcription factor. {ECO:0000250}.
Similarity: Belongs to the HD-ZIP homeobox family. Class IV subfamily. {ECO:0000305}.
Similarity: Contains 1 homeobox DNA-binding domain. {ECO:0000255 PROSITE-ProRule:PRU00108}.
Similarity: Contains 1 START domain. {ECO:0000255 PROSITE- ProRule:PRU00197}.
Subcellular Location: Nucleus {ECO:0000305}.
Tissue Specificity: Expressed in exclusively in anthers with highest levels in the tapetum and pollen grains. {ECO:0000269 PubMed:16778018}.
GO function: DNA binding (IEA); lipid binding (IEA); sequence-specific DNA binding transcription factor activity (ISS)
GO process: transcription, DNA-templated (IEA)
GO component: nucleus (IEA)
Domains: Homeobox domain; Homeodomain-like; START-like domain; START_lipid-bd_dom